Candidate Homo sapiens genes, from OCR of the figure and alias matching: MMD, HES1, NEUROD1

Caption: Involvement of the Notch signaling pathway during endocrine cell differentiation. The Notch ligand Delta is first up-regulated in differentiating endocrine cells. It binds to Notch on neighboring non-endocrine cells, which results in release of the Notch intracellular domain (Notch IC). Notch IC translocates into the nucleus and interacts with RBP-Jκ to activate target genes such as Hes1. Hes1 then inhibits proendocrine bHLH transcription factors such as Ngn3.
Paper: Gut Endocrine Cell Development. Catherine Lee May, et al. Mol Cell Endocrinol. ;323(1):70-75. PMC2905316, Figure 2
Pathway figure: Involvement of the Notch signaling pathway during endocrine cell differentiation
